The pathway of synthesis and degradation of nitrogen
Complete genome sequence of the Robinia pseudoacacia L. symbiont Mesorhizobium amorphae CCNWGS0123. Xinye Wang, et al. Stand Genomic Sci. 2018;13:18. PMC6145117, F5

Candidate Homo sapiens genes, from OCR of the figure and alias matching: IGLL1
